Curated chemical-gene interactions, Comparative Toxicogenomics Database
Organism: Oryzias latipes

Effects on cell and tissue processes:
- [bisphenol A affects pyrimidine nucleotide metabolic process] which results in increased abundance of the compound, in Ovary (PMID 37581432)

Compound: Uridine Diphosphate (MeSH D014530)
